RHEA:29607: nitric oxide reductase [NAD(P)(+), nitrous oxide-forming]

Enzyme classification: EC 1.7.1.14, nitric oxide reductase [NAD(P)(+), nitrous oxide-forming]
Equation: nitrous oxide + NAD(+) + H2O = 2 nitric oxide + NADH + H(+)
Participants:
- nitrous oxide [dinitrogen oxide]: CHEBI:17045; formula N2O, charge 0; SMILES N#[N+][O-]
- NAD(+) [NAD(1−)]: CHEBI:57540; formula C21H26N7O14P2, charge -1; SMILES NC(=O)c1ccc[n+]([C@@H]2O[C@H](COP(=O)([O-])OP(=O)([O-])OC[C@H]3O[C@@H](n4cnc5c(N)ncnc54)[C@H](O)[C@@H]3O)[C@@H](O)[C@H]2O)c1
- H2O [water]: CHEBI:15377; formula H2O, charge 0; SMILES O
- 2 x nitric oxide: CHEBI:16480; formula NO, charge 0; SMILES [N]=O
- NADH [NADH(2−)]: CHEBI:57945; formula C21H27N7O14P2, charge -2; SMILES NC(=O)C1=CN([C@@H]2O[C@H](COP(=O)([O-])OP(=O)([O-])OC[C@H]3O[C@@H](n4cnc5c(N)ncnc54)[C@H](O)[C@@H]3O)[C@@H](O)[C@H]2O)C=CC1
- H(+) [hydron]: CHEBI:15378; formula H, charge 1; SMILES [H+]
Reaction SMILES (left to right): N#[N+][O-].NC(=O)C1=CC=C[N+]([C@@H]2O[C@H](COP(=O)([O-])OP(=O)([O-])OC[C@H]3O[C@@H](N4C=NC5=C4N=CN=C5N)[C@H](O)[C@@H]3O)[C@@H](O)[C@H]2O)=C1.[H]O[H]>>[N]=O.[N]=O.NC(=O)C1=CN([C@@H]2O[C@H](COP(=O)([O-])OP(=O)([O-])OC[C@H]3O[C@@H](N4C=NC5=C4N=CN=C5N)[C@H](O)[C@@H]3O)[C@@H](O)[C@H]2O)C=CC1.[H+]
Status: approved, chemically balanced.
Gene Ontology function: GO:0102199 nitric oxide reductase [NAD(P)H] activity
Cross-references: KEGG R02492; MetaCyc RXN-12112

Enzymes curated in Swiss-Prot (1 proteins, 1 organisms):
- Fusarium oxysporum (Fusarium vascular wilt): CYP55A1, NADP nitrous oxide-forming nitric oxide reductase (P23295; experimental; PMID:10671516, PMID:15313618, PMID:2040619, PMID:7829493)

Literature: PMID:10671516, PMID:2040619, PMID:7829493, PMID:15313618
